MNXR194708: reaction in the MetaNetX namespace

Reaction: L-cysteinyl-[protein] + a hydroperoxide = S-hydroxy-L-cysteinyl-[protein] + an alcohol
Not balanced or not checked.
Compounds:
- L-cysteinyl-[protein] (MNXM1089926; rheaG:10131)
- a hydroperoxide (MNXM3335; chebi:35924), H4O2*, charge 0, SMILES [H]OO[*]([H])([H])[H]
- S-hydroxy-L-cysteinyl-[protein] (MNXM1135076; rheaG:17193)
- an alcohol (named as in the source reaction)

The same reaction in each source database:
- Rhea 67124: a hydroperoxide + L-cysteinyl-[protein] = S-hydroxy-L-cysteinyl-[protein] + an alcohol
